MNXR176957: RXN-7441.c

Reaction: pyrazole = 2-pyrazoline
Not balanced or not checked.

The same reaction in each source database:
- ModelSEED rxn24293 (RXN-7441.c): 2-pyrazoline = 2 H+ + Pyrazole
